A4GALT (Homo sapiens): relations recorded in HumanCyc
These relations were computed from reaction records, so a cited paper may support only one of the underlying steps.

A4GALT catalyses a step that follows the step catalysed by GALT [PMID 10747952, 10748143, 11896312].
A4GALT catalyses a step that precedes the step catalysed by NME1 [PMID 9924799, 10747952, 10748143, 11896312]; NME2 [PMID 9924799, 10747952, 10748143, 11896312]; NME2P1 [PMID 10747952, 10748143, 11896312]; NME3 [PMID 10747952, 10748143, 11896312]; NME4 [PMID 9098850, 10747952, 10748143, 11896312]; NME5 [PMID 10747952, 10748143, 11896312]; NME6 [PMID 10747952, 10748143, 11896312]; NME7 [PMID 10747952, 10748143, 11896312]; RRM1 [PMID 10747952, 10748143, 11896312, 14729598, 16376858]; RRM2 [PMID 10747952, 10748143, 11896312, 14729598, 16376858]; RRM2B [PMID 10747952, 10748143, 11896312].